MNXR120381: nitroarene dioxygenase

Reaction: nitrite (MNXM107) + 3-chlorocatechol (MNXM2934) + NAD(+) (MNXM8) = NADH (MNXM10) + 1-chloro-2-nitrobenzene (MNXM34960) + O2 (MNXM735438)
Mass and charge balanced.
Compounds:
- nitrite (MNXM107; chebi:16301), NO2, charge -1, SMILES O=N[O-]
- 3-chlorocatechol (MNXM2934; chebi:27715), C6H5ClO2, charge 0, SMILES OC1=C(O)C(Cl)=CC=C1
- NAD(+) (MNXM8; chebi:57540), C21H26N7O14P2, charge -1, SMILES NC(=O)C1=CC=C[N+]([C@@H]2O[C@H](COP(=O)([O-])OP(=O)([O-])OC[C@H]3O[C@@H](N4C=NC5=C4N=CN=C5N)[C@H](O)[C@@H]3O)[C@@H](O)[C@H]2O)=C1
- NADH (MNXM10; chebi:57945), C21H27N7O14P2, charge -2, SMILES NC(=O)C1=CN([C@@H]2O[C@H](COP(=O)([O-])OP(=O)([O-])OC[C@H]3O[C@@H](N4C=NC5=C4N=CN=C5N)[C@H](O)[C@@H]3O)[C@@H](O)[C@H]2O)C=CC1
- 1-chloro-2-nitrobenzene (MNXM34960; chebi:34270), C6H4ClNO2, charge 0, SMILES O=[N+]([O-])C1=C(Cl)C=CC=C1
- O2 (MNXM735438; chebi:15379), O2, charge 0, SMILES O=O
EC numbers: 1.14.12.23 (nitroarene dioxygenase)

The same reaction in each source database:
- MetaCyc RXN-16792: 1-chloro-2-nitrobenzene + dioxygen + NADH => 3-chlorocatechol + nitrite + NAD+
- Rhea 57812: 1-chloro-2-nitrobenzene + NADH + O2 = 3-chlorocatechol + nitrite + NAD(+)
- ModelSEED rxn42218: NADH + O2 + H+ + 2-Chloronitrobenzene = NAD + Nitrite + 3-Chlorocatechol
